Data on one enzyme class from the literature (BRENDA)
Substrates and products in Thioalkalivibrio paradoxus: low-potential electron acceptors, such as 2,3,5-triphenyltetrazolium chloride and methylene blue, are not reduced. Direct oxidation of thiocyanate by molecular oxygen is not observed [Tikhonova 2020]; thiocyanate + 2 ferricytochrome c 550 + H2O -> cyanate + sulfur + 2 ferrocytochrome c 550 + 2 H+ [Tikhonova 2020]; thiocyanate + 2 potassium ferricyanide + H2O -> cyanate + sulfur + 2 potassium ferrocyanide + 2 H+ [Tikhonova 2020]; thiocyanate + Wurster's blue + H2O -> cyanate + sulfur + reduced Wurster's blue + H+ [Tikhonova 2020]
Metals and ions in Thioalkalivibrio paradoxus: Cu2+ (contains three copper ions) [Tikhonova 2020]
Inhibitors (-) in Thioalkalivibrio paradoxus: azide [Tikhonova 2020]; Cyanate (mixed-type inhibition) [Tikhonova 2020]; cyanide (competitive inhibition) [Tikhonova 2020]; nitrate, nitrite, bicarbonate, sulfate, acetate, and iodide show no inhibitory effect at 1 mM [Tikhonova 2020]
Ki in Thioalkalivibrio paradoxus: 0.0014 mM for cyanide (at pH 9.5 and 30°C) [Tikhonova 2020]
IC50 in Thioalkalivibrio paradoxus: 60 mM for azide (at pH 9.5 and 30°C) [Tikhonova 2020]
KM in Thioalkalivibrio paradoxus: 0.8 mM for Wurster's blue (at pH 9.5 and 30°C) [Tikhonova 2020]; 1 mM for ferricytochrome c 550 (at pH 9.5 and 30°C) [Tikhonova 2020]; 1.2 mM for potassium ferricyanide (at pH 9.5 and 30°C) [Tikhonova 2020]
Variants in Thioalkalivibrio paradoxus: E288A (inactive) [Tikhonova 2020]; H136A (inactive) [Tikhonova 2020]
Subunits in Thioalkalivibrio paradoxus: homodimer (2 * 51891, calculated from amino acid sequence) [Tikhonova 2020]; homodimer (2 * 52000-53000, SDS-PAGE) [Tikhonova 2020]
pH optimum in Thioalkalivibrio paradoxus: 9.5 [Tikhonova 2020]
pH range in Thioalkalivibrio paradoxus: 8-11 (more than 50% activity between pH 8.0 and 11.0 with potassium ferricyanide as electron acceptor, more than 50% activity between pH 8.5 and 10.5 with potassium ferricyanide as electron acceptor) [Tikhonova 2020]
Crystal structure in Thioalkalivibrio paradoxus: hanging drop vapor diffusion method, using 0.17 M ammonium acetate, 0.085 M sodium citrate, pH 5.6, 25.5% (w/v) PEG 4000, 15% (v/v) glycerol or 0.17 M ammonium sulfate, 0.085 M sodium cacodylate, pH 6.5, 25.5% (w/v) PEG 8000, 15% (v/v) glycerol [Tikhonova 2020]
Cloning in Thioalkalivibrio paradoxus: expressed in Escherichia coli BL21 Star (DE3) cells [Tikhonova 2020]
Purification in Thioalkalivibrio paradoxus: DEAE-Sepharose column chromatography and Superdex 200 gel filtration [Tikhonova 2020]
Natural substrates and products in Thioalkalivibrio thiocyanoxidans: thiocyanate + 2 ferricytochrome c + H2O -> cyanate + sulfur + 2 ferrocytochrome c + 2 H+ [Berben 2017]
Substrates and products in Thioalkalivibrio thiocyanoxidans: low-potential electron acceptors, such as 2,3,5-triphenyltetrazolium chloride and methylene blue, are not reduced. Direct oxidation of thiocyanate by molecular oxygen is not observed [Tikhonova 2020]; thiocyanate + 2 ferricytochrome c 550 + H2O -> cyanate + sulfur + 2 ferrocytochrome c 550 + 2 H+ [Tikhonova 2020]; thiocyanate + 2 potassium ferricyanide + H2O -> cyanate + sulfur + 2 potassium ferrocyanide + 2 H+ [Tikhonova 2020]; thiocyanate + Wurster's blue + H2O -> cyanate + sulfur + reduced Wurster's blue + 2 H+ [Tikhonova 2020]; thiocyanate + Wurster's blue + H2O -> cyanate + sulfur + reduced Wurster's blue + H+ [Tikhonova 2020]
Metals and ions in Thioalkalivibrio thiocyanoxidans: Cu2+ (contains copper) [Berben 2017]; Cu2+ (contains three copper ions) [Tikhonova 2020]
Inhibitors (-) in Thioalkalivibrio thiocyanoxidans: Cyanate [Berben 2017]; azide [Tikhonova 2020]; Cyanate (mixed-type inhibition) [Tikhonova 2020]; cyanide (competitive inhibition) [Tikhonova 2020]; nitrate, nitrite, bicarbonate, sulfate, acetate, and iodide show no inhibitory effect at 1 mM [Tikhonova 2020]
Localisation in Thioalkalivibrio thiocyanoxidans: periplasm [Berben 2017]
Subunits in Thioalkalivibrio thiocyanoxidans: x * 56000, SDS-PAGE [Berben 2017]; homodimer (2 * 51891, calculated from amino acid sequence) [Tikhonova 2020]; homodimer (2 * 52000-53000, SDS-PAGE) [Tikhonova 2020]
pH optimum in Thioalkalivibrio thiocyanoxidans: 9.5 [Tikhonova 2020]
Natural substrates and products in Thiohalobacter thiocyanaticus: thiocyanate + 2 ferricyanide + H2O -> cyanate + sulfur + 2 ferrocyanide + 2 H+ [Tsallagov 2019]; thiocyanate + 2 ferricytochrome c 550 + H2O -> cyanate + sulfur + 2 ferrocytochrome c 550 + 2 H+ [Tsallagov 2019]
Metals and ions in Thiohalobacter thiocyanaticus: Cu2+ (the enzyme has a multi-copper active site) [Tsallagov 2019]
Subunits in Thiohalobacter thiocyanaticus: x * 54000, SDS-PAGE [Tsallagov 2019]
Natural substrates and products in Guyparkeria sp. SCN-R1: thiocyanate + 2 ferricyanide + H2O -> cyanate + sulfur + 2 ferrocyanide + 2 H+ [Tsallagov 2019]; thiocyanate + 2 ferricytochrome c 550 + H2O -> cyanate + sulfur + 2 ferrocytochrome c 550 + 2 H+ [Tsallagov 2019]
Metals and ions in Guyparkeria sp. SCN-R1: Cu2+ (the enzyme has a multi-copper active site) [Tsallagov 2019]
Substrates and products in Thioalkalivibrio thiocyanoxidans ARh2 / Thioalkalivibrio thiocyanoxidans ARh4: low-potential electron acceptors, such as 2,3,5-triphenyltetrazolium chloride and methylene blue, are not reduced. Direct oxidation of thiocyanate by molecular oxygen is not observed [Tikhonova 2020]; thiocyanate + 2 ferricytochrome c 550 + H2O -> cyanate + sulfur + 2 ferrocytochrome c 550 + 2 H+ [Tikhonova 2020]; thiocyanate + 2 potassium ferricyanide + H2O -> cyanate + sulfur + 2 potassium ferrocyanide + 2 H+ [Tikhonova 2020]; thiocyanate + Wurster's blue + H2O -> cyanate + sulfur + reduced Wurster's blue + 2 H+ [Tikhonova 2020]; thiocyanate + Wurster's blue + H2O -> cyanate + sulfur + reduced Wurster's blue + H+ [Tikhonova 2020]
Substrates and products in Thioalkalivibrio paradoxus ARh1: low-potential electron acceptors, such as 2,3,5-triphenyltetrazolium chloride and methylene blue, are not reduced. Direct oxidation of thiocyanate by molecular oxygen is not observed [Tikhonova 2020]; thiocyanate + 2 ferricytochrome c 550 + H2O -> cyanate + sulfur + 2 ferrocytochrome c 550 + 2 H+ [Tikhonova 2020]; thiocyanate + 2 potassium ferricyanide + H2O -> cyanate + sulfur + 2 potassium ferrocyanide + 2 H+ [Tikhonova 2020]; thiocyanate + Wurster's blue + H2O -> cyanate + sulfur + reduced Wurster's blue + H+ [Tikhonova 2020]
Natural substrates and products in Thioalkalivibrio thiocyanoxidans ARh 2T: thiocyanate + 2 ferricytochrome c + H2O -> cyanate + sulfur + 2 ferrocytochrome c + 2 H+ [Berben 2017]

Enzyme: EC 1.8.2.7: thiocyanate desulfurase.
Synonyms: TcDH, thiocyanate dehydrogenase, thiocyanate: cytochrome c oxidoreductase
MetaCyc pathways: thiocyanate degradation I
Protein in Thioalkalivibrio paradoxus: studied in [Tikhonova 2020]
Names used in Thioalkalivibrio paradoxus: TcDH [Tikhonova 2020]; thiocyanate dehydrogenase [Tikhonova 2020]; thiocyanate: cytochrome c oxidoreductase [Tikhonova 2020]
Protein in Thioalkalivibrio thiocyanoxidans: studied in [Berben 2017, Tikhonova 2020]
Names used in Thioalkalivibrio thiocyanoxidans: TcDH [Berben 2017, Tikhonova 2020]; thiocyanate dehydrogenase [Berben 2017, Tikhonova 2020]; thiocyanate: cytochrome c oxidoreductase [Tikhonova 2020]
Protein in Thiohalobacter thiocyanaticus: studied in [Tsallagov 2019]
Names used in Thiohalobacter thiocyanaticus: TcDH [Tsallagov 2019]; thiocyanate dehydrogenase [Tsallagov 2019]
Protein in Guyparkeria sp. SCN-R1: formerly known as Halothiobacillus sp. [Tsallagov 2019]
Names used in Guyparkeria sp. SCN-R1: TcDH [Tsallagov 2019]; thiocyanate dehydrogenase [Tsallagov 2019]
Protein in Thioalkalivibrio thiocyanoxidans ARh2 / Thioalkalivibrio thiocyanoxidans ARh4: studied in [Tikhonova 2020]
Protein in Thioalkalivibrio paradoxus ARh1: studied in [Tikhonova 2020]
Protein in Thioalkalivibrio thiocyanoxidans ARh 2T: studied in [Berben 2017]

References:
[Tsallagov 2019] Tsallagov, S.I.; Sorokin, D.Y.; Tikhonova, T.V.; Popov, V.O.; Muyzer, G. Comparative genomics of Thiohalobacter thiocyanaticus HRh1T and Guyparkeria sp. SCN-R1, halophilic chemolithoautotrophic sulfur-oxidizing gammaproteobacteria capable of using thiocyanate as energy source (2019), Front. Microbiol., 10, 898 .
[Berben 2017] Berben, T.; Balkema, C.; Sorokin, D.; Muyzer, G.; mSystems 2, 00102-17 (2017) Analysis of the genes involved in thiocyanate oxidation during growth in continuous culture of the haloalkaliphilic sulfur-oxidizing bacterium Thioalkalivibrio thiocyanoxidans ARh 2T using transcriptomics
[Tikhonova 2020] Tikhonova, T.V.; Sorokin, D.Y.; Hagen, W.R.; Khrenova, M.G.; Muyzer, G.; Rakitina, T.V.; Shabalin, I.G.; Trofimov, A.A.; Tsallagov, S.I.; Popov, V.O. Trinuclear copper biocatalytic center forms an active site of thiocyanate dehydrogenase (2020), Proc. Natl. Acad. Sci. USA, 117, 5280-5290 .